Several metabolic pathways in which the different components of the p53 network are implicated, including glycolysis, Oxphos, amino acid, and fatty acid metabolism
The p53 Pathway and Metabolism: The Tree That Hides the Forest. Airelle Lahalle, et al. Cancers (Basel). 2021 Jan;13(1):133. PMC7796211, F3

Schematic representation of several metabolic pathways in which the different components of the p53 network are implicated, including glycolysis, Oxphos, amino acid, and fatty acid metabolism.

Automatic matches of the figure's words to Homo sapiens gene names (unchecked): MDM2, E4F1, MDM4, BMI1
